Uncharacterized lipoprotein YajG (yajG, b0434, UniProt P0ADA5)

Organism: Escherichia coli K-12 MG1655
General function: plasma membrane

Gene Ontology:
Function: plasma membrane